Glycine and Serine Metabolism in Synechocystis sp. PCC 6803
Subsystem of iSynCJ816, a genome-scale metabolic model of Synechocystis sp. PCC 6803. It holds 5 reactions and 5 genes.
The model file names no subsystems; reactions are grouped by the subsystem or pathway that their identifiers have in BiGG, VMH, KEGG or MetaCyc, so a group may be only a fragment of its pathway.

1. Glycine hydroxymethyltransferase, reversible, EC 2.1.2.1
   L-Serine + 5,6,7,8-Tetrahydrofolate <-> Glycine + H2O + 5,10-Methylenetetrahydrofolate  (cytosol)
   Genes: SGL_RS04690

2. Alanine glyoxylate aminotransferase  irreversible, EC 2.6.1.44
   L-Alanine + Glyoxylate <-> Glycine + Pyruvate  (cytosol)
   Genes: SGL_RS11200

3. Glycerate kinase, EC 2.7.1.31, 2.7.1.165
   ATP C10H12N5O13P3 + (R)-Glycerate -> D-Glycerate 2-phosphate + ADP C10H12N5O10P2 + H+  (cytosol)
   Genes: SGL_RS06360

4. Homoserine dehydrogenase  NADH   irreversible, EC 1.1.1.3
   L-Aspartate 4-semialdehyde + H+ + NADH <-> L-Homoserine + NAD+  (cytosol)
   Genes: SGL_RS14120

5. Phosphoglycerate dehydrogenase, EC 1.1.1.95
   3-Phospho-D-glycerate + NAD+ -> 3-Phosphohydroxypyruvate + H+ + NADH  (cytosol)
   Genes: SGL_RS08600

Genes: SGL_RS04690, SGL_RS06360, SGL_RS14120, SGL_RS11200, SGL_RS08600